Olfr584 (MGI:MGI:3030418)
Organism: Mus musculus
Type: Gene Ontology causal activity model

Annotated activities:
- Or52r1c acts causally upstream of or within sensory perception of smell [sequence alignment: PMID 14611657]
- Or52r1c acts causally upstream of or within G protein-coupled receptor signaling pathway [sequence alignment: PMID 14611657]
- Or52r1c has olfactory receptor activity [sequence alignment: PMID 14611657]
Other statements:
- Or52r1c (located in membrane) [sequence alignment: PMID 14611657]